ACSL4 (Homo sapiens): relations recorded in Comparative Toxicogenomics Database
Pathway Commons computed the links between genes from records about chemicals. Many just mean that two genes share a chemical or a treatment in the cited papers.

ACSL4 controls expression of GPX4 [PMID 32593899]; IL1B [PMID 32593899]; IL6 [PMID 32593899]; PTGS2 [PMID 32593899]; TNF [PMID 32593899].
ACSL4 has its expression controlled by CYP2E1 [PMID 33017621]; FXN [PMID 33017621]; NCOA4 [PMID 36843388]; NOG [PMID 27188386]; TGFB1 [PMID 30165855]; TNF [PMID 30547786].
ACSL4 has its state changed by AQP7 [PMID 11972053, 32406909]; AQP9 [PMID 11972053, 19341753, 32406909]; AS3MT [PMID 28537708, 32406909]; CTSL [PMID 23968587, 32406909]; GSTO1 [PMID 16930657, 32406909]; OGA; PNP [PMID 12928150, 19248796, 32406909]; SLCO1B1 [PMID 16479312, 32406909].
ACSL4 is affected by 1,3-dichloropropan-2-ol [PMID 35870111]; 1-chloro-2,4-dinitrobenzene; 17beta-estradiol [PMID 30165855]; 2,2',4,4'-Tetrabromodiphenyl ether [PMID 31675489]; 2,3,7,8-tetrachlorodibenzodioxine [PMID 18796159, 21215274, 22539624, 26238291, 26290441, 32109520 and 1 more]; 2,4,6-tribromophenol [PMID 31675489]; 3,3',5,5'-tetrabromobisphenol A [PMID 31675489]; 3-methylcholanthrene [PMID 20348232]; 4,4'-sulfonyldiphenol [PMID 34186270]; 4-phenylbutyric acid [PMID 36700298]; Bisphenol B [PMID 34186270]; Delta(9)-tetrahydrocannabinol [PMID 15454482]; GW 4064 [PMID 30611723]; GW 7647 [PMID 30611723]; Lactic Acid [PMID 30851411]; O-methyleugenol [PMID 32234424]; Resveratrol [PMID 23557933, 37419272]; Rosiglitazone [PMID 32593899]; aflatoxin B1 [PMID 22100608]; all-trans-retinoic acid [PMID 33167477]; aristolochic acid A [PMID 33212167]; arsenite(3-) [PMID 32406909]; aurantio-obtusin [PMID 35995123]; beauvericin [PMID 32407736]; benzo[a]pyrene [PMID 19770486, 22316170, 23735875, 27901495, 30157460, 32234424 and 1 more].
ACSL4 is affected by benzo[e]pyrene [PMID 30157460]; beryllium sulfate [PMID 36843388]; bisphenol A [PMID 21786754, 25181051, 29275510, 30816183, 30903817, 32145629 and 3 more]; bisphenol F [PMID 34186270]; cadmium sulfate [PMID 18654764]; caffeine [PMID 31195006, 35688186]; chloroquine [PMID 36700298]; cisplatin [PMID 27392435]; cobalt dichloride [PMID 18654764, 19320972, 24386269]; copper(II) oxide [PMID 25470785]; copper(II) sulfate [PMID 19549813]; deoxynivalenol [PMID 33890134]; desferrioxamine B [PMID 36843388]; dimethyl fumarate [PMID 35870111]; dorsomorphin [PMID 27188386]; doxorubicin [PMID 29803840]; enniatin [PMID 32407736]; enzyme inhibitor [PMID 23301498]; ethyl methanesulfonate [PMID 23649840]; farnesol [PMID 30611723]; ferrostatin-1 [PMID 35870111]; fluoxetine [PMID 37386098]; formaldehyde [PMID 23649840]; hexadecanoic acid [PMID 30547786]; hydrogen sulfide [PMID 36843388].
ACSL4 is affected by indoline [PMID 35870111]; ivermectin [PMID 32959892]; lead(II) chloride [PMID 18654764]; methapyrilene [PMID 30157460]; methotrexate [PMID 17400583]; methyl methanesulfonate [PMID 23649840]; methylmercury chloride [PMID 23179753, 28001369]; nickel atom [PMID 24768652, 25583101]; obeticholic acid [PMID 27939613]; oleic acid [PMID 30547786, 30611723]; paracetamol [PMID 29067470]; perfluorononanoic acid [PMID 32588087]; perfluorooctanoic acid [PMID 17681415, 18467677, 20936131, 30657992, 37738295]; silicon dioxide [PMID 25895662]; sodium arsenite [PMID 32593899]; thiazoles [PMID 35870111]; thimerosal [PMID 27188386]; trichostatin A [PMID 26272509, 27188386]; triclosan [PMID 31714634]; urethane [PMID 28818685]; valproic acid [PMID 23179753, 29154799, 29501571, 33150595]; vorinostat [PMID 27188386].
ACSL4 is in a complex with AHR; G3BP1.